Caption: Hypothesized role of the miR159-GAMYB pathway in tobacco. A, GAMYB mRNA in vegetative tissues. The presence of miR159 strongly repressed GAMYB expression, resulting in no obvious phenotypic impact. B, Upon pathogen infection, miR159 is repressed (via an unknown mechanism, potentially silencing suppressors), enabling the GAMYB mRNA to be expressed. The transcription factor activates defense response pathways, including the HR, causing cell death to limit pathogen infection.
Paper: miR159 Represses a Constitutive Pathogen Defense Response in Tobacco. Zihui Zheng, et al. Plant Physiol. 2020 Apr;182(4):2182-2198. PMC7140937, F12
Pathway figure: Hypothesized role of the miR159-GAMYB pathway in tobacco
